EC 5.5.1.32: 12-epi-hapalindole U synthase

Reaction catalysed:
- 3-geranyl-3-[(Z)-2-isocyanoethenyl]-1H-indole = 12-epi-hapalindole U
Comments:
- The enzyme, characterized from the cyanobacterium Fischerella ambigua UTEX 1903, forms the core structure of the 12-epi-hapalindole family of alkaloids.
Class: Isomerases (EC 5.-.-.-) > Intramolecular lyases (EC 5.5.-.-) > Intramolecular lyases (EC 5.5.1.-)
Rhea reactions: 3-geranyl-3-[(Z)-2-isocyanoethenyl]-1H-indole = 12-epi-hapalindole U (RHEA:56452)
